KCTD15 (potassium channel tetramerisation domain containing 15)
Signalling relations curated in SPIKE. Organism: Homo sapiens.

Interacts with: WIPI1 (Y2H) [PMID 16169070]; ENSA (IP) [PMID 16169070]; TRIM27 (IP) [PMID 16169070, 16713569]; REN (IP) [PMID 16169070]